Reaction: 2 H2O + 8-Bromoadenosine 5'-triphosphate <-> 2 Phosphate + 8-Bromo-AMP (SABIO-RK)

Bos taurus: apyrase (EC 3.6.1.5), ENTPD1 (O18956). Source: Hydrolysis of P2-purinoceptor agonists by a purified ectonucleotidase from the bovine aorta, the ATP-diphosphohydrolase (PMID 8630086).
  - 8-Bromoadenosine 5'-triphosphate + H2O => 8-Bromo-AMP + Phosphate; tissue aorta; cofactor Ca2+; rate law Michaelis-Menten; pH 7.5, 37 °C; concentration(8-Bromoadenosine 5'-triphosphate) 6e-06 to 0.0001 M, Km(8-Bromoadenosine 5'-triphosphate) 2.77e-05 ± 1.2e-06 M, Vmax 0.0003267 ± 3.333e-06 mol s^-1 g^-1, concentration(Ca2+) 0.008 M, concentration(unknown compound) 5e-05 mg/ml